Text mining of the figure suggests these Homo sapiens genes: PDPK1, IRS1, TSC1, TSC2, RHEB

Caption: PI3K/Akt/mTor pathway and effects of mTOR-inhibitors. Different signaling cascades have been shown to modulate mammalian target of rapamycin (mTOR). Growth factor mediated intracellular signaling triggered PDPK1 to phosphorylate and activate PKB/AKT. AKT directly phospho-inhibited TSC2 which consequently resulted in activation of mTOR via RHEB resulting in phosphorylation of protein S6 kinase beta-1 (S6K1). Newer treatment strategies should focus on inhibition of mTORC1 and mTORC2 multi-proteins assemblies and on treatments that combine mTOR inhibitors with different interconnected pathway inhibitors.
Paper: PI3K/AKT/mTOR Pathway in Ovarian Cancer Treatment: Are We on the Right Track?. Maria Luisa Gasparri, et al. Geburtshilfe Frauenheilkd. 2017 Oct;77(10):1095-1103. PMC5658232, F1
Pathway figure: PI3K/Akt/mTor pathway and effects of mTOR-inhibitors
